Model of GA subunit-ERK pathway specificity
MAP Kinases have different functions in Dictyostelium G Protein-Mediated Signaling. Hoai-Nghia Nguyen, et al. Cell Signal. ;22(5):836-847. PMC2859692, F10

Model of Gα subunit-ERK pathway specificity. Signals mediated by the Gα5 subunit require ERK1 function to enhance tip formation, inhibit chemotaxis, and reduce cell viability. Folate chemotaxis, cAMP accumulation, and prespore development are responses that can require the Gα4 subunit and ERK2. The Gα4 subunit is necessary for the phosphorylation of ERK2 in response to folate.

Possible Homo sapiens genes, matched automatically to the figure's text: MAPK3, MAPK1, KAT5, METTL8, ITFG1, TIPRL
